ZD 2574
Rattus norvegicus, Comparative Toxicogenomics Database, MeSH C415840

ZD 2574 results in increased expression of protein:
- Edn1 (PMID 11046091)

Interactions in context:
- ZD 2574 binds to and results in decreased activity of EDNRA protein (PMID 11046091)
- ZD 2574 binds to and results in decreased activity of EDNRB protein (PMID 11046091)
